# 72 kDa type IV collagenase MMP2	 (72 kDa type IV collagenase, MMP2, UniProt P08253)

Organism: Homo sapiens
EC: 3.4.24.24

## Reactions it takes part in
hypoxia-inducible factor-1α => 72 kDa type IV collagenase MMP2	

## Function
PEX, the C-terminal non-catalytic fragment of MMP2, posseses anti-angiogenic and anti-tumor properties and inhibits cell migration and cell adhesion to FGF2 and vitronectin. Ligand for integrinv/beta3 on the surface of blood vessels